Pathway figure: Four possible pathways (circles) by which CNP could activate CFTR
Paper: THE SHARK RECTAL GLAND MODEL: A CHAMPION OF RECEPTOR MEDIATED CHLORIDE SECRETION THROUGH CFTR. JOHN N. FORREST. Trans Am Clin Climatol Assoc. 2016;127:162-175. PMC5216465, F8
Candidate Homo sapiens genes, from OCR of the figure and alias matching: GC, CNP, CFTR

Caption: Four possible pathways (circles) by which CNP could activate CFTR. Experiments in the SRG establish pathway 1 as dominant (). CNP binds to and activates a CNP-selective receptor GC at the basolateral membrane (designated NPR-B), resulting in marked cGMP elevation. Endogenous cGMP, but not membrane-permeable and non-hydrolyzable cGMP analogs, compete with cAMP for degradation by a type 3 PDE (PDE3A). PDE 3A is the only PDE inhibited by cGMP resulting in a local rise of cAMP levels. cAMP in the apical compartment, through activation of cAMP-dependent PKA, causes phosphorylation of the R domain of CFTR and opening of the CFTR chloride channel (pathway 1, solid lines). Activation of CFTR by CNP is dependent on basal cAMP production by AC, which is inhibited by somatostatin through a specific receptor coupled to the inhibitory G protein Gαi. The three other potential cGMP signaling pathways (dotted lines) were excluded by the experiments, identifying pathway 1 as the predominant signaling pathway operating in the SRG epithelia and likely other epithelia. Abbreviations: CNP, C-type natriuretic peptide; CFTR, cystic fibrosis transmembrane conductance regulator; SRG, shark rectal gland; NPR-B, natriuretic peptide receptor B; cGMP, cyclic guanosine monophosphate; PDE, phosphodiesterase; PKA, protein kinase A; R, regulatory; AC, adenylyl cyclase; AMP, adenosine monophosphate; ATP, adenosine triphosphate; SSTR, somatostatin receptor; GC, guanylyl cyclase; ADP, adenosine diphosphate; cGK, cyclic G kinase; Gi, G- inhibitory.
